Regulon: Zur regulon
Organism: Cellvibrio japonicus Ueda107
Source: RegPrecise 3
Regulator type: Transcription factor
Regulation mode: repressor
Size: 5 genes in 3 operons
Method: comparative genomics reconstruction; positions are relative to the first gene's start codon
Biological process: Zinc homeostasis
Effector: Zinc ion, (Zn2+)
Regulator family: FUR
Regulator locus tag: CJA_3482
Regulog: Zur - Oceanospirillales/Alteromonadales

Regulated operons:
Operon znuA
  Site: GTTATGTTACTCTATAACCTTTC at -3 (score 5.4)
  znuA (CJA_3480): Zinc ABC transporter, periplasmic-binding protein ZnuA
Operon zur-znuC-znuB
  Site: GAAAGGTTATAGAGTAACATAAC at -53 (score 5.3)
  zur (CJA_3482): Zinc uptake regulation protein ZUR
  znuC (CJA_3483): Zinc ABC transporter, ATP-binding protein ZnuC
  znuB (CJA_3484): Zinc ABC transporter, inner membrane permease protein ZnuB
Operon yciC
  Site: AATGTGTTATGTTATAACATATT at -46 (score 6.1)
  yciC (CJA_3465): Putative metal chaperone, GTPase of COG0523 family
